Pathway figure: Unfolded protein response (UPR) pathways in skeletal muscle
Paper: Confounding Roles of ER Stress and the Unfolded Protein Response in Skeletal Muscle Atrophy. Yann S. Gallot, et al. Int J Mol Sci. 2021 Mar;22(5):2567. PMC7961896, F2
Text mining of the figure suggests these Homo sapiens genes: TRAF2, ATF6, EIF2A, ATF4

Caption: Schematic representation of the unfolded protein response (UPR) pathways in skeletal muscle. The three transmembrane proteins, PERK, IRE1α, and ATF6, are inactive when bound by BiP, also called GRP78. Due to the accumulation of misfolded proteins, GRP78/BiP disassociate from these proteins and preferentially binds to these proteins in the lumen of the ER. No longer inactivated by GRP78/BiP, PERK auto-phosphorylates causing phosphorylation of the translation initiation factor eIF2α and translation of the mRNA encoding ATF4, a potent transcription factor, which in turn can activate its transcriptional targets. One of these targets encodes GADD34, a phosphatase involved in the negative feedback control of this pathway, which allows a return to a physiological translational state. Another ER transmembrane sensor, IRE1α, is also activated by autophosphorylation during ER stress. When active, IRE1α catalyzes the unconventional splicing of a 26-base intron from XBP1 mRNA through its endoribonuclease activity, which generates the highly active transcription factor transcription factor sXBP1, as well as phosphorylates c-Jun N-terminal kinase (JNK). Lastly, once disassociated from GRP78/BiP, the membrane-bound ATF6 is released and traffics from the ER to the Golgi apparatus where it undergoes two sequential proteolytic cleavages, mediated by the site-1 and site-2 proteases (S1P and S2P). The cleaved cytosolic N-terminal fragment of ATF6 (ATF6N) translocates to the nucleus where it acts in combination with sXBP1 and ATF4 to alleviate ER stress by regulating gene expression and protein synthesis.
